One lipid class (a kind of Globoside Globo-H), from SwissLipids.
SMILES: CCCCCCCCCCCCCC=C[C@@H](O)[C@H](CO[C@@H]1O[C@H](CO)[C@@H](O[C@@H]2O[C@H](CO)[C@H](O[C@H]3O[C@H](CO)[C@H](O)[C@H](O[C@@H]4O[C@H](CO)[C@H](O)[C@H](O[C@@H]5O[C@H](CO)[C@H](O)[C@H](O)[C@H]5O[C@@H]5O[C@@H](C)[C@@H](O)[C@@H](O)[C@@H]5O)[C@H]4NC(C)=O)[C@H]3O)[C@H](O)[C@H]2O)[C@H](O)[C@H]1O)NC([*])=O

This is Globoside Globo-H (d18:1(4E)).